One subsystem of OptFlux repository model iCyh755, a genome-scale metabolic model of an organism that the file does not name: 2 reactions and 4 genes.
The model file names no subsystems; reactions are grouped by the subsystem or pathway that their identifiers have in BiGG, VMH, KEGG or MetaCyc, so a group may be only a fragment of its pathway.

reaction | equation | compartment | EC | gene rule | PMID
L-Phenylalanine:2-oxoglutarate aminotransferase | 2-Oxoglutarate + L-Phenylalanine ⇌ L-Glutamate + Phenylpyruvate | cytosol | 2.6.1.58 | Cyan8802_1225 or Cyan8802_1499 or Cyan8802_2382 | -
L-Phenylalanine carboxy-lyase | H+ + L-Phenylalanine → CO2 + Phenethylamine | cytosol | 4.1.1.28 | Cyan8802_0909 | -

Subsystem: Phenylalanine metabolism